A simplified view of IRE1+HAC1 UPR signaling pathway in yeast
Translation Control of HAC1 by Regulation of Splicing in Saccharomyces cerevisiae. Xuhua Xia. Int J Mol Sci. 2019 Jun;20(12):2860. PMC6627864, F2

A simplified view of IRE1+HAC1 UPR signaling pathway in yeast. Accumulation of unfolded/misfolded proteins in the endoplasmic reticulum (ER) lumen triggers the autophosphorylation and oligomerization of Ire1p which, together with Trl1p, removes the intron to release translation inhibition of HAC1 mRNA. Hac1p enters the nucleus and transactivates target genes with a UPR element (UPRE) whose encoded proteins alleviate ER stress.

Possible Homo sapiens genes, matched automatically to the figure's text: HCN2, TRIM3, ERN1, ITIH1, TG, MYH14, MYO6, MYO10, MYO16, MYO19, MYH1, MYH10, MYH11, MYH13, MYH15, MYH16, MYH2, MYH3, MYH4, MYH6, MYH7, MYH7B, MYH8, MYH9, MYO1A, MYO1B, MYO1C, MYO1D, MYO1E, MYO1F, MYO1G, MYO1H, MYO3A, MYO3B, MYO5A, MYO5B, MYO5C, MYO7A, MYO7B, MYO9A, MYO9B, MYO15A, MYO15B, MYO18A, MYO18B, MYL1, MYL3, MYL4, MYL6, MYL6B, MYL10, MYL12A, MYL12B, MYL2, MYL5, MYL7, MYL9, MYL11, ACTA1, ACTA2, ACTB, ACTC1, ACTG1, ACTG2
